One subsystem of iG2583_1286, a genome-scale metabolic model of Escherichia coli O55:H7 str. CB9615: 19 reactions and 5 genes.

1. Salmochelin SX via diffusion extracellular to periplasm
   Salmochelin-SX [extracellular space] <-> Salmochelin-SX [periplasm]
   Genes: phoE or ompN or ompC
   MetaNetX MNXR104262

2. Deoxyribose transport via diffusion extracellular to periplasm
   Deoxyribose [extracellular space] <-> Deoxyribose [periplasm]
   Genes: phoE or ompN or ompC
   MetaNetX MNXR97783

3. Citrate transport via diffusion extracellular to periplasm
   Isocitrate [extracellular space] <-> Isocitrate [periplasm]
   Genes: phoE or ompN or ompC
   MetaNetX MNXR100788

4. L cystine transport via diffusion extracellular to periplasm
   L Cystine [extracellular space] <-> L Cystine [periplasm]
   Genes: phoE or ompN or ompC
   MetaNetX MNXR97004

5. 3 Phospho D glycerate transport via diffusion extracellular to periplasm
   3-Phospho-D-glycerate [extracellular space] <-> 3-Phospho-D-glycerate [periplasm]
   Genes: phoE or ompN or ompC
   MetaNetX MNXR94974

6. Oxaloacetate transport via diffusion extracellular to periplasm, EC 5.3.2.2
   Oxaloacetate [extracellular space] <-> Oxaloacetate [periplasm]
   Genes: ompN or phoE or ompC
   MetaNetX MNXR102100

7. Tetrathionate transport via diffusion extracellular to periplasm
   Tetrathionate [extracellular space] <-> Tetrathionate [periplasm]
   Genes: phoE or ompN or ompC
   MetaNetX MNXR104796

8. Aminoimidazole riboside transport via diffusion extracellular to periplasm
   Aminoimidazole-riboside [extracellular space] <-> Aminoimidazole-riboside [periplasm]
   Genes: phoE or ompN or ompC
   MetaNetX MNXR95648

9. D Tagatose transport via diffusion extracellular to periplasm
   D-Tagatose [extracellular space] <-> D-Tagatose [periplasm]
   Genes: phoE or ompN or ompC
   MetaNetX MNXR104707

10. Cisaconitat transport via diffusion extracellular to periplasm
   Cis-Aconitate [extracellular space] <-> Cis-Aconitate [periplasm]
   Genes: phoE or ompN or ompC
   MetaNetX MNXR95381

11. Cellobiose transport transport via diffusion extracellular to periplasm
   Cellobiose [extracellular space] <-> Cellobiose [periplasm]
   Genes: phoE or ompF or ompN or ompC
   MetaNetX MNXR96760

12. Raffinose transport transport via diffusion extracellular to periplasm
   Raffinose [extracellular space] <-> Raffinose [periplasm]
   Genes: phoE or ompF or ompN or ompC
   MetaNetX MNXR103418

13. 3 hydroxyphenylacetic acid transport via diffusion extracellular to periplasm
   3 Hydroxyphenylacetic acid [extracellular space] <-> 3 Hydroxyphenylacetic acid [periplasm]
   Genes: phoE or ompF or ompN or ompC
   MetaNetX MNXR94986

14. D Galactosamine transport transport via diffusion extracellular to periplasm
   D Galactosamine [extracellular space] <-> D Galactosamine [periplasm]
   Genes: phoE or ompF or ompN or ompC
   MetaNetX MNXR99933

15. Salicin transport transport via diffusion extracellular to periplasm
   Salicin [extracellular space] <-> Salicin [periplasm]
   Genes: phoE or ompF or ompN or ompC
   MetaNetX MNXR104264

16. Sucrose transport via permease
   Sucrose [periplasm] -> Sucrose [cytosol]
   Genes: G2583_2894
   MetaNetX MNXR104641

17. AEP transport via diffusion extracellular to periplasm
   2-Aminoethylphosphonate [extracellular space] <-> 2-Aminoethylphosphonate [periplasm]
   Genes: phoE or ompN or ompC
   MetaNetX MNXR95499

18. D Glycerate 2 phosphate transport via diffusion extracellular to periplasm
   D-Glycerate 2-phosphate [extracellular space] <-> D-Glycerate 2-phosphate [periplasm]
   Genes: phoE or ompN or ompC
   MetaNetX MNXR94826

19. Formamide transport via diffusion extracellular to periplasm
   Formamide [extracellular space] <-> Formamide [periplasm]
   Genes: phoE or ompN or ompC
   MetaNetX MNXR99611

Subsystem: Transport Outer Membrane Porin